sulfide oxidation I (to sulfur globules)

Source: MetaCyc pathway diagram

Identifier: P222-PWY

Processes:
1. an electron-transfer quinone + hydrogen sulfide => intracellular S0 + an electron-transfer quinol
   catalysed by: Sqr [outer membrane-bounded periplasmic space]; Sqr (inhibited by 2-n-nonyl-4-hydroxyquinoline-N-oxide, aurachin C); sulfide:quinone reductase [plasma membrane]; sulfide:quinone reductase; Sqr
